# SMARCAL1 (SNF2 related chromatin remodeling annealing helicase 1)

Organism: Homo sapiens
Source: CollecTRI2
Regulator class: candidate transcription cofactor
Content: signed links from curated resources and from text mining of abstracts (ExTRI2); counts in brackets are statements of an increase or a decrease

Activated targets (6):
- ATM (ATM serine/threonine kinase): ExTRI2 (2 up, 0 down); PMID 30317028, 35784471
- ATR (ATR checkpoint kinase): ExTRI2 (2 up, 0 down); PMID 30317028, 35784471
- DGCR8 (DGCR8 microprocessor complex subunit): ExTRI2; PMID 28716689
- DICER1 (dicer 1, ribonuclease III): ExTRI2; PMID 28716689
- DROSHA (drosha ribonuclease III): ExTRI2; PMID 28716689
- SMARCA4 (SWI/SNF related BAF chromatin remodeling complex subunit ATPase 4): ExTRI2; PMID 26843359

Repressed targets (1):
- MYC (MYC proto-oncogene, bHLH transcription factor): ExTRI2 (1 up, 2 down); PMID 26648259

Targets with no sign in the literature, given a positive sign by the database's default rules (1):
- ELN (elastin): ExTRI2; PMID 22998683
